sn-1 stearoyl-lipid 9-desaturase
EC 1.14.19.28
Class: Oxidoreductases > Acting on paired donors, with incorporation or reduction of molecular oxygen > With oxidation of a pair of donors resulting in the reduction of O2 to two molecules of water
Systematic name: 1-stearoyl-2-acyl-[glycerolipid],ferredoxin:oxygen oxidoreductase (9,10 cis-dehydrogenating)
Also called: desC (gene name)

Reaction
- a 1-stearoyl-2-acyl-[glycerolipid] + 2 reduced ferredoxin [iron-sulfur] cluster + O2 + 2 H+ = a 1-oleoyl-2-acyl-[glycerolipid] + 2 oxidized ferredoxin [iron-sulfur] cluster + 2 H2O

Substrates
- 1-stearoyl-2-acyl-[glycerolipid]; reduced ferredoxin [iron-sulfur] cluster; O2; H+

Products
- 1-oleoyl-2-acyl-[glycerolipid]; oxidized ferredoxin [iron-sulfur] cluster; H2O

Comment
- The enzyme, characterized from cyanobacteria, introduces a cis double bond at carbon 9 of stearoyl groups (18:0) attached to the sn-1 position of glycerolipids. The enzyme is nonspecific with respect to the polar head group of the glycerolipid.

Orthologs
- sn-1 stearoyl-lipid 9-desaturase (desC, K23054)

History
- EC 1.14.19.28 created 2015

References
- Wada H et al. In vitro ferredoxin-dependent desaturation of fatty acids in cyanobacterial thylakoid membranes. J Bacteriol 175:544-7 (1993) PMID:8419301
- Higashi S and Murata N. An in Vivo Study of Substrate Specificities of Acyl-Lipid Desaturases and Acyltransferases in Lipid Synthesis in Synechocystis PCC6803. Plant Physiol 102:1275-1278 (1993) PMID:12231903
- Sakamoto T et al. delta 9 Acyl-lipid desaturases of cyanobacteria. Molecular cloning and substrate specificities in terms of fatty acids, sn-positions, and polar head groups. J Biol Chem 269:25576-80 (1994) PMID:7929259
